Pathway: AMP biosynthesis via salvage pathway
Organism: Mycobacterium tuberculosis (strain ATCC 25618 / H37Rv)

Class: Purine metabolism

Sub-pathway: AMP from ADP
Step 1 of 1: Adenylate kinase, gene adk (Rv0733), UniProt P9WKF5, EC 2.7.4.3
  AMP + ATP = 2 ADP [RHEA:12973] PMID:10398370
  Regulation: Competitively inhibited by the bisubstrate analog Ap5A, by 7-deazaadenosine 5'-monophosphate (TuMP) and 8-bromo-AMP.
  Location: Cytoplasm
  Function: Catalyzes the reversible transfer of the terminal phosphate group between ATP and AMP. Plays an important role in cellular energy homeostasis and in adenine nucleotide metabolism. Has a broad specificity for nucleoside triphosphates, being highly active with ATP or dATP as phosphate donors, and less active with GTP or UTP.
  Evidence for the pathway: by sequence model

Sub-pathway: AMP from adenine
Step 1 of 1: Adenine phosphoribosyltransferase, gene apt (Rv2584c), UniProt P9WQ07, EC 2.4.2.7
  AMP + diphosphate = 5-phospho-alpha-D-ribose 1-diphosphate + adenine [RHEA:16609]
  Location: Cytoplasm
  Evidence for the pathway: by sequence model

Sub-pathway: AMP from adenosine
Step 1 of 1: Adenosine kinase, gene adoK (Rv2202c), UniProt P9WID5, EC 2.7.1.20
  adenosine + ATP = AMP + ADP + H(+) [RHEA:20824] PMID:14594827, PMID:16511094
  adenosine + GTP = GDP + AMP + H(+) [RHEA:52532] PMID:14594827
  dGTP + adenosine = dGDP + AMP + H(+) [RHEA:52536] PMID:14594827
  Cofactors: Mg(2+)
  Regulation: The enzyme is subject to substrate inhibition by adenosine and is competitively inhibited by the adenosine analog iodotubercidin. Unlike other adenosine kinases it is not stimulated by inorganic phosphate. Activity is stimulated in the presence of potassium (PubMed:14594827). Is inhibited by a series of 7-(het)aryl-7-deazaadenine ribonucleosides bearing small and bulky substituents in position 7; some of them display micromolar antimycobacterial activity and low cytotoxicity (PubMed:25259627).
  Evidence for the pathway: curator inference (PMID:14594827, PMID:17597075)
